Application of substrate reduction therapy (SRT) and enzyme replacement therapy (ERT) on the metabolic pathway of glycosphingolipids
Novel Golden Lipid Nanoparticles with Small Interference Ribonucleic Acid for Substrate Reduction Therapy in Fabry Disease. Marina Beraza-Millor, et al. Pharmaceutics. 2023 Jul;15(7). PMC10385692, F1

Application of substrate reduction therapy (SRT) and enzyme replacement therapy (ERT) on the metabolic pathway of glycosphingolipids. GCS: Glucosylceramide synthase. α-Gal A: α-Galactosidase A. Gb3S: Gb3 Synthase. FD: Fabry disease. Gb3: Globotriaosylceramide. Gb4: Globotetraosylceramide
